EC 1.17.1.10: formate dehydrogenase (NADP+) (BRENDA)
Synonyms: dehydrogenase, formate (nicotinamide adenine dinucleotide phosphate), EC 1.2.1.43, FDH, formate dehydrogenase (NADP), NADP+-dependent formate dehydrogenase, NADP-dependent formate dehydrogenase, NADPH-dependent formate dehydrogenase, NADPH-FDH
BRENDA pathways: reductive acetyl coenzyme A pathway
KEGG pathways: Methane metabolism; Microbial metabolism in diverse environments
MetaCyc pathways: carbon tetrachloride degradation II; reductive acetyl coenzyme A pathway I (homoacetogenic bacteria)

Protein in Moorella thermoacetica: studied in [Ljungdahl 1970, Wetherbee 1986, Yamamoto 1983, Durfor 1983, Ljungdahl 1975, Andreesen 1973, Andreesen 1974, Schulz 1994]
Natural substrates and products in Moorella thermoacetica: CO2 + NADPH -> formate + NADP+ (first enzyme in pathway of reduction of CO2 to acetate: CO2 serves as electron acceptor generated during fermentation) [Ljungdahl 1970]
Substrates and products in Moorella thermoacetica: CO2 + NADPH <=> formate + NADP+ (enzyme also catalyzes: 3. oxidation of NADPH with O2) [Ljungdahl 1970, Andreesen 1974]; CO2 + NADPH <=> formate + NADP+ (also reacts with: methyl viologen, benzyl viologen) [Ljungdahl 1970, Andreesen 1974]; formate + reduced methyl viologen <=> CO2 + oxidized methyl viologen [Ljungdahl 1970, Andreesen 1974]; CO2 + NADPH <=> formate + NADP+ [Wetherbee 1986]; CO2 + NADPH -> formate + NADP+ (enzyme also catalyzes: 1. reversible electron transfer between methyl viologen and NADPH, 2. reduction of FMN or FAD with NADPH (caused by a contaminating protein)) [Yamamoto 1983]; CO2 + NADPH -> formate + NADP+ (reduction of FMN or FAD with NADPH caused by a contaminating protein) [Yamamoto 1983]; CO2 + NADPH -> formate + NADP+ [Durfor 1983, Ljungdahl 1975, Andreesen 1973, Schulz 1994]
Cofactors in Moorella thermoacetica: NADP+ [Ljungdahl 1970, Yamamoto 1983, Andreesen 1974]; NADPH [Ljungdahl 1970, Yamamoto 1983, Andreesen 1974]
Metals and ions in Moorella thermoacetica: Molybdenum [Ljungdahl 1970]; selenium [Ljungdahl 1970, Durfor 1983]; Tungsten [Ljungdahl 1970, Durfor 1983]; Iron (36 mol of iron per mol of enzyme) [Yamamoto 1983]; selenium (2 mol of selenium per mol of enzyme, resides in the alpha-subunit) [Yamamoto 1983]; Tungsten (2 mol of tungsten per mol of enzyme) [Yamamoto 1983]; Tungsten (may exist as tungsten cofactor) [Yamamoto 1983]; Iron [Durfor 1983]; Molybdenum (enzyme from cells isolated from molybdenum supplemented medium, contains molybdenum) [Durfor 1983]; Tungsten (component of formate dehydrogenase, required for enzyme activity) [Ljungdahl 1975]; activity of enzyme in growing cells is enhanced when selenite and molybdate are added together to the growth medium, tungstate replaces and is better than molybdate, 75Se-selenite is incorporated into protein fraction [Andreesen 1973]
Activators (+) in Moorella thermoacetica: sulfhydryl compounds (required for activity, e.g. dithiothreitol, cysteine, glutathione, thioglycolate) [Ljungdahl 1970]; sulfhydryl compounds [Andreesen 1974]
Inhibitors (-) in Moorella thermoacetica: 2,3-Butanedione (sodium azide and NADP+ protect) [Ljungdahl 1970]; azide (competitive inhibitor) [Ljungdahl 1970]; cyanide (50% inhibition at 0.01 mM, 100% inhibition at 10 mM) [Ljungdahl 1970]; EDTA (50% inhibition at 25 mM, 100% inhibition at 100 mM) [Ljungdahl 1970]; hypophosphite (competitive inhibitor) [Ljungdahl 1970]; mercaptoethanol [Ljungdahl 1970, Andreesen 1974]; enzyme is rapidly inactivated by oxygen: 93% loss of activity within 2 min [Ljungdahl 1970]; 2,3-Butanedione (reversible, reacts with an arginine residue at the NADP binding site, no inactivation with methyl viologen as electron acceptor) [Wetherbee 1986]; cyanide [Andreesen 1974]; EDTA [Andreesen 1974]; FeSO4 [Andreesen 1974]; hypophosphite (inhibition removed by formate) [Andreesen 1974]; NADP+ (substrate inhibition at 5 mM or higher concentration) [Andreesen 1974]; Sodium selenite (0.01 M) [Andreesen 1974]; sulfite (inhibition of activity with NADP+ but not with methyl viologen) [Andreesen 1974]
KM in Moorella thermoacetica: 0.02 mM for NADPH [Ljungdahl 1970]; 0.083 mM for formate (cosubstrate methyl viologen) [Ljungdahl 1970]; 0.11 mM for NADP+ [Ljungdahl 1970, Andreesen 1974]; 0.23 mM for formate (cosubstrate NADP+) [Ljungdahl 1970]; 2.35 mM for reduced methyl viologen [Ljungdahl 1970, Andreesen 1974]; 11 mM for CO2 [Ljungdahl 1970]; 0.109 mM for formate [Yamamoto 1983]; 0.117 mM for NADP+ [Yamamoto 1983]; 0.083 mM for formate [Andreesen 1974]; 0.277 mM for formate (cosubstrate NADP+) [Andreesen 1974]
Specific activity in Moorella thermoacetica: 36.6 µmol/min/mg [Ljungdahl 1970]; 1050 µmol/min/mg [Yamamoto 1983]; 1092 µmol/min/mg [Durfor 1983]; 34 µmol/min/mg [Andreesen 1974]; 113 µmol/min/mg (methyl viologen as electron acceptor) [Andreesen 1974]
Localisation in Moorella thermoacetica: soluble [Andreesen 1974]
Subunits in Moorella thermoacetica: tetramer (alpha2 beta2, 2 * 96000 + 2 * 76000 SDS-PAGE) [Yamamoto 1983]
Molecular weight in Moorella thermoacetica: 270000-300000 Da (gel filtration) [Ljungdahl 1970]; 76000 Da (alpha2 beta2, 2 * 96000 + 2 * 76000 SDS-PAGE) [Yamamoto 1983]; 96000 Da (alpha2 beta2, 2 * 96000 + 2 * 76000 SDS-PAGE) [Yamamoto 1983]; 340000 Da (gel filtration) [Yamamoto 1983]; 270000-300000 Da [Andreesen 1974]
pH optimum in Moorella thermoacetica: 7 (broad, CO2 reduction) [Ljungdahl 1970]; 7-9.5 (formate oxidation) [Ljungdahl 1970]; 7-9.5 [Andreesen 1974]
Temperature optimum in Moorella thermoacetica: 70 °C (formate + NADP+) [Ljungdahl 1970]; 85 °C (formate + methyl viologen) [Ljungdahl 1970]; 85 °C [Andreesen 1974]
Temperature range in Moorella thermoacetica: 40 °C (low activity below) [Ljungdahl 1970]
Thermal stability in Moorella thermoacetica: 70 °C (3 h, slight loss of activity) [Ljungdahl 1970]; 70 °C (1 min, absence of substrate, stable) [Andreesen 1974]; 73 °C (10 min, 60% loss of activity) [Andreesen 1974]; 76 °C (10 min, 90% loss of activity) [Andreesen 1974]
Stability in Moorella thermoacetica: azide stabilizes during purification [Yamamoto 1983]; dithionite stabilizes during purification [Yamamoto 1983]; glycerol stabilizes during purification [Yamamoto 1983, Andreesen 1974]
Storage in Moorella thermoacetica: 4°C, anaerobic conditions, glycerol, ammonium sulfate, 45 days, 35% loss of activity [Yamamoto 1983]
Oxidation stability in Moorella thermoacetica: rapid inactivation by air, thiol-iron complexes and formate stabilize [Ljungdahl 1970, Andreesen 1974]; extremely oxygen-sensitive [Yamamoto 1983, Durfor 1983, Ljungdahl 1975, Andreesen 1974, Schulz 1994]
Purification in Moorella thermoacetica: partial [Ljungdahl 1970]; 2 forms [Durfor 1983]
Application in Moorella thermoacetica: synthesis (synthesis of chiral compounds, NADP+ regeneration system) [Schulz 1994]

Protein in Mycolicibacterium vaccae: studied in [Hoelsch 2013]
Natural substrates and products in Mycolicibacterium vaccae: formate + NADP+ -> CO2 + NADPH [Hoelsch 2013]
Cofactors in Mycolicibacterium vaccae: NADP+ [Hoelsch 2013]
Inhibitors (-) in Mycolicibacterium vaccae: ethyl 4-chloroacetoacetate [Hoelsch 2013]
KM in Mycolicibacterium vaccae: 0.084 mM for NADP+ (mutant C145S/D221Q/C255V, at pH 7.0 and 22°C) [Hoelsch 2013]; 0.147 mM for NADP+ (mutant C145S/A198G/D221Q/C255V, at pH 7.0 and 22°C) [Hoelsch 2013]; 0.24 mM for NADP+ (mutant D221G/C255V, at pH 7.0 and 22°C) [Hoelsch 2013]; 0.27 mM for NADP+ (mutant A198G/D221Q, at pH 7.0 and 22°C) [Hoelsch 2013]; 0.31 mM for NADP+ (mutant D221G, at pH 7.0 and 22°C) [Hoelsch 2013]; 0.37 mM for NADP+ (mutant D221A, at pH 7.0 and 22°C) [Hoelsch 2013]; 0.39 mM for NADP+ (mutant D221Q, at pH 7.0 and 22°C) [Hoelsch 2013]; 0.43 mM for NADP+ (mutant D221S, at pH 7.0 and 22°C) [Hoelsch 2013]; 0.57 mM for NADP+ (mutant C145S/D221G/C255V, at pH 7.0 and 22°C) [Hoelsch 2013]; 0.92 mM for NADP+ (mutant C145S/D221A/C255V, at pH 7.0 and 22°C) [Hoelsch 2013]; 2-3 mM for formate (mutant D221A, at pH 7.0 and 22°C) [Hoelsch 2013]; 40 mM for formate (mutant D221G, at pH 7.0 and 22°C) [Hoelsch 2013]; 41 mM for formate (mutant D221S, at pH 7.0 and 22°C) [Hoelsch 2013]; 46 mM for formate (mutant D221Q, at pH 7.0 and 22°C) [Hoelsch 2013]; 62 mM for formate (mutant D221G/C255V, at pH 7.0 and 22°C) [Hoelsch 2013]; 69 mM for formate (mutant C145S/D221G/C255V, at pH 7.0 and 22°C) [Hoelsch 2013]; 127 mM for formate (mutant A198G/D221Q, at pH 7.0 and 22°C) [Hoelsch 2013]
kcat in Mycolicibacterium vaccae: 0.52 s-1 for NADP+ (mutant D221G, at pH 7.0 and 22°C) [Hoelsch 2013]; 0.55 s-1 for NADP+ (mutant D221S, at pH 7.0 and 22°C) [Hoelsch 2013]; 0.62 s-1 for NADP+ (mutant D221G/C255V, at pH 7.0 and 22°C) [Hoelsch 2013]; 0.79 s-1 for NADP+ (mutant A198G/D221Q, at pH 7.0 and 22°C) [Hoelsch 2013]; 1.04 s-1 for NADP+ (mutant D221Q, at pH 7.0 and 22°C) [Hoelsch 2013]; 1.05 s-1 for NADP+ (mutant D221A, at pH 7.0 and 22°C) [Hoelsch 2013]; 1.5 s-1 for NADP+ (mutant C145S/D221Q/C255V, at pH 7.0 and 22°C) [Hoelsch 2013]; 1.64 s-1 for NADP+ (mutant C145S/D221G/C255V, at pH 7.0 and 22°C) [Hoelsch 2013]; 3.08 s-1 for NADP+ (mutant C145S/A198G/D221Q/C255V, at pH 7.0 and 22°C) [Hoelsch 2013]; 7.89 s-1 for NADP+ (mutant C145S/D221A/C255V, at pH 7.0 and 22°C) [Hoelsch 2013]
kcat/KM in Mycolicibacterium vaccae: 1.29 mM-1 s-1 for NADP+ (mutant D221S, at pH 7.0 and 22°C) [Hoelsch 2013]; 1.69 mM-1 s-1 for NADP+ (mutant D221G, at pH 7.0 and 22°C) [Hoelsch 2013]; 2.58 mM-1 s-1 for NADP+ (mutant D221G/C255V, at pH 7.0 and 22°C) [Hoelsch 2013]; 2.67 mM-1 s-1 for NADP+ (mutant D221Q, at pH 7.0 and 22°C) [Hoelsch 2013]; 2.83 mM-1 s-1 for NADP+ (mutant D221A, at pH 7.0 and 22°C) [Hoelsch 2013]; 2.88 mM-1 s-1 for NADP+ (mutant C145S/D221G/C255V, at pH 7.0 and 22°C) [Hoelsch 2013]; 2.94 mM-1 s-1 for NADP+ (mutant A198G/D221Q, at pH 7.0 and 22°C) [Hoelsch 2013]; 8.58 mM-1 s-1 for NADP+ (mutant C145S/D221A/C255V, at pH 7.0 and 22°C) [Hoelsch 2013]; 17.9 mM-1 s-1 for NADP+ (mutant C145S/D221Q/C255V, at pH 7.0 and 22°C) [Hoelsch 2013]; 21 mM-1 s-1 for NADP+ (mutant C145S/A198G/D221Q/C255V, at pH 7.0 and 22°C) [Hoelsch 2013]
Variants in Mycolicibacterium vaccae: A198G/D221Q (the mutant has the highest catalytic efficiency with NADP+) [Hoelsch 2013]; C145S/A198G/D221Q/C255V (the mutant has high catalytic efficiency with NADP+) [Hoelsch 2013]; C145S/D221A/C255V (the mutant has high catalytic efficiency with NADP+) [Hoelsch 2013]; C145S/D221Q/C255V (the mutant shows the highest specific activity for a NADP+-accepting formate dehydrogenase) [Hoelsch 2013]; D221A (the mutant has high catalytic efficiency with NADP+) [Hoelsch 2013]; D221G (the mutant has high catalytic efficiency with NADP+) [Hoelsch 2013]; D221Q (the mutant has high catalytic efficiency with NADP+) [Hoelsch 2013]; D221S (the mutant has high catalytic efficiency with NADP+) [Hoelsch 2013]
Cloning in Mycolicibacterium vaccae: expressed in Escherichia coli BL21(DE3) cells [Hoelsch 2013]
Purification in Mycolicibacterium vaccae: HisTrap column chromatography [Hoelsch 2013]

Protein in Burkholderia stabilis: B5A8W5 [Hatrongjit 2010]
Substrates and products in Burkholderia stabilis: formate + NAD+ -> CO2 + NADH + H+ (the activity to NAD+ is 38% of that to NADP+) [Hatrongjit 2010]; formate + NADP+ -> CO2 + NADPH + H+ (the enzyme acts only on formate as the substrate) [Hatrongjit 2010]; methanol, formaldehyde, acetic acid, ethanol, propanol and glycerol are inert. When artificial electron acceptors are used, ferricyanide, nitro blue tetrazolium, phenazine methosulfate, riboflavin, ATP and FAD are not reduced in the presence of formate [Hatrongjit 2010]
Cofactors in Burkholderia stabilis: NADP+ (the enzyme accepts NADP+ as the natural coenzyme with a much higher specificity over NAD+, the activity to NAD+ is 38% of that to NADP+) [Hatrongjit 2010]
Inhibitors (-) in Burkholderia stabilis: 5,5'-dithio-bis(2-nitrobenzoic acid) (complete inhibition at 1 mM) [Hatrongjit 2010]; AgNO3 (complete inhibition at 1 mM) [Hatrongjit 2010]; CdCl2 (slight inhibition at 1 mM) [Hatrongjit 2010]; CoCl2 (slight inhibition at 1 mM) [Hatrongjit 2010]; CuSO4 (slight inhibition at 1 mM) [Hatrongjit 2010]; FeCl2 (complete inhibition at 1 mM) [Hatrongjit 2010]; FeSO4 (slight inhibition at 1 mM) [Hatrongjit 2010]; HgCl2 (complete inhibition at 1 mM) [Hatrongjit 2010]; hydroxylamine (slight inhibition at 10 mM) [Hatrongjit 2010]; ZnCl2 (1 mM), 10 mM of Mg2SO4, dithiothreitol, mercaptoethanol and phenylmethylsulfonyl fluoride do not affect enzyme activity [Hatrongjit 2010]; NaNO3 (slight inhibition at 1 mM) [Hatrongjit 2010]; Sodium azide (complete inhibition at 1 mM) [Hatrongjit 2010]
KM in Burkholderia stabilis: 0.06 mM for NAD+ (mutant enzyme Q223E, in 1 M potassium phosphate buffer (pH 7.0), at 30°C) [Hatrongjit 2010]; 0.16 mM for NADP+ (wild type enzyme, in 1 M potassium phosphate buffer (pH 7.0), at 30°C) [Hatrongjit 2010]; 0.83 mM for NADP+ (mutant enzyme Q223E, in 1 M potassium phosphate buffer (pH 7.0), at 30°C) [Hatrongjit 2010]; 1.43 mM for NAD+ (wild type enzyme, in 1 M potassium phosphate buffer (pH 7.0), at 30°C) [Hatrongjit 2010]; 55.5 mM for formate (wild type enzyme, in 1 M potassium phosphate buffer (pH 7.0), at 30°C) [Hatrongjit 2010]
kcat in Burkholderia stabilis: 0.13 s-1 for NADP+ (mutant enzyme Q223E, in 1 M potassium phosphate buffer (pH 7.0), at 30°C) [Hatrongjit 2010]; 1.25 s-1 for NAD+ (mutant enzyme Q223E, in 1 M potassium phosphate buffer (pH 7.0), at 30°C) [Hatrongjit 2010]; 1.66 s-1 for NAD+ (wild type enzyme, in 1 M potassium phosphate buffer (pH 7.0), at 30°C) [Hatrongjit 2010]; 4.75 s-1 for NADP+ (wild type enzyme, in 1 M potassium phosphate buffer (pH 7.0), at 30°C) [Hatrongjit 2010]
kcat/KM in Burkholderia stabilis: 0.16 mM-1 s-1 for NADP+ (mutant enzyme Q223E, in 1 M potassium phosphate buffer (pH 7.0), at 30°C) [Hatrongjit 2010]; 1.16 mM-1 s-1 for NAD+ (wild type enzyme, in 1 M potassium phosphate buffer (pH 7.0), at 30°C) [Hatrongjit 2010]; 20 mM-1 s-1 for NAD+ (mutant enzyme Q223E, in 1 M potassium phosphate buffer (pH 7.0), at 30°C) [Hatrongjit 2010]; 30 mM-1 s-1 for NADP+ (wild type enzyme, in 1 M potassium phosphate buffer (pH 7.0), at 30°C) [Hatrongjit 2010]
Specific activity in Burkholderia stabilis: 1.4 µmol/min/mg (crude enzyme, in 1 M potassium phosphate buffer (pH 7.0), at 30°C) [Hatrongjit 2010]; 5.3 µmol/min/mg (after 3.8fold purification, in 1 M potassium phosphate buffer (pH 7.0), at 30°C) [Hatrongjit 2010]
Variants in Burkholderia stabilis: Q223E (the mutated enzyme shows an 18fold increment in catalytic efficiency with NAD+ with a concomitant 185fold reduction in the efficiency with NADP+, drastically shifting the cofactor preference from NADP+ to NAD+) [Hatrongjit 2010]
Subunits in Burkholderia stabilis: homooctamer (8 * 42000, SDS-PAGE) [Hatrongjit 2010]
Molecular weight in Burkholderia stabilis: 42000 Da (8 * 42000, SDS-PAGE) [Hatrongjit 2010]; 340000 Da (gel filtration) [Hatrongjit 2010]
pH optimum in Burkholderia stabilis: 6-7.5 [Hatrongjit 2010]
Temperature optimum in Burkholderia stabilis: 60 °C [Hatrongjit 2010]
pH stability in Burkholderia stabilis: 5-12 (more than 94% of the initial activity is retained at pH 5.0-12.0 after incubation for 30 min at 30°C) [Hatrongjit 2010]
Thermal stability in Burkholderia stabilis: 55-60 °C (no loss of activity is observed at 55°C for 10 h, but about half of the enzyme activity is lost after incubation for 36 h. The enzyme can maintain a 50% activity for at least 5 h when it is incubated at 60°C) [Hatrongjit 2010]
Cloning in Burkholderia stabilis: expressed in Escherichia coli BL21(DE3) cells [Hatrongjit 2010]
Purification in Burkholderia stabilis: DEAE-Toyopearl column chromatography and butyl-Toyopearl 650M column chromatography [Hatrongjit 2010]
Names used in Burkholderia stabilis: FDH [Hatrongjit 2010]; NADP+-dependent formate dehydrogenase [Hatrongjit 2010]

Protein in Granulicella mallensis: AciX8_2172 (G8NVB5) [Fogal 2015]
Substrates and products in Granulicella mallensis: formate + NAD+ -> CO2 + NADH + H+ [Fogal 2015]; formate + NADP+ -> CO2 + NADPH (NADP+ is the preferred cofactor) [Fogal 2015]; no activity is detected with malic acid, sodium citrate, sodium nitrate, succinic acid, sodium bicarbonate, sodium phosphite, ethanol, methanol, formaldehyde, sodium acetate, or sodium lactate [Fogal 2015]
Cofactors in Granulicella mallensis: NAD+ (the enzyme shows double cofactor specificity, with NADP+ preferred over NAD+ at acidic pH values) [Fogal 2015]; NADP+ (the enzyme shows double cofactor specificity, with NADP+ preferred over NAD+ at acidic pH values) [Fogal 2015]
Inhibitors (-) in Granulicella mallensis: DMSO (1-33% residual activity at 40% (v/v)) [Fogal 2015]; ethanol (complete inhibition at 40% (v/v)) [Fogal 2015]; formaldehyde (79.8% residual activity at 0.1 M) [Fogal 2015]; Isopropanol (33-66% residual activity at 20 and 40% (v/v)) [Fogal 2015]; methanol (complete inhibition at 40% (v/v)) [Fogal 2015]; Sodium azide (complete inhibition at 1 mM) [Fogal 2015]; Sodium nitrate (44.3% residual activity at 0.1 M) [Fogal 2015]; tert-butanol (33-66% residual activity at 10, 20 and 40% (v/v)) [Fogal 2015]; Triton X-100 (33-66% residual activity at 5 and 10% (v/v)) [Fogal 2015]
KM in Granulicella mallensis: 0.85 mM for NADP+ (at pH 7.0 and 30°C) [Fogal 2015]; 6.5 mM for NAD+ (at pH 7.0 and 30°C) [Fogal 2015]; 80 mM for formate (with NAD+ as cosubstrate, at pH 7.0 and 30°C) [Fogal 2015]; 200 mM for formate (with NADP+ as cosubstrate, at pH 7.0 and 30°C) [Fogal 2015]
kcat in Granulicella mallensis: 3.96 s-1 for NADP+ (at pH 7.0 and 30°C) [Fogal 2015]; 5.77 s-1 for NAD+ (at pH 7.0 and 30°C) [Fogal 2015]
Subunits in Granulicella mallensis: homodimer (2 * 45200, SDS-PAGE) [Fogal 2015]
Molecular weight in Granulicella mallensis: 45200 Da (2 * 45200, SDS-PAGE) [Fogal 2015]; 79000 Da (gel filtration) [Fogal 2015]
pH optimum in Granulicella mallensis: 6 (with NADP+ as cofactor) [Fogal 2015]; 7.5 (with NADP as cofactor) [Fogal 2015]
Thermal stability in Granulicella mallensis: 25-50 °C (the enzyme remains stable after incubation for 25 h at 25°C and 37°C, while its activity is reduced to about 35% after 3 min at 50°C and is completely lost after 15 min at 50°C) [Fogal 2015]
Crystal structure in Granulicella mallensis: apoprotein and holoprotein, either in complex with NAD+ or NADP+, hanging drop vapor diffusion method, using 0.1 M MES pH 6.5, 12% (w/v) PEG 2000 MME or 0. 1 M Na acetate pH 4.6, 2.0 M Na formate [Fogal 2015]
Cloning in Granulicella mallensis: expressed in Escherichia coli BL21(DE3) cells [Fogal 2015]
Purification in Granulicella mallensis: Ni-NTA column chromatography, and Superdex 200 gel filtration [Fogal 2015]

Protein in Pseudomonas sp.: 101 [Klyushnichenko 1997, Seelbach 1996, Tishkov 1999]; studied in [Ihara 2013]
Substrates and products in Pseudomonas sp.: formate + NADP+ -> CO2 + NADPH [Ihara 2013]; no activity with NAD+ [Ihara 2013]
Cofactors in Pseudomonas sp.: NADP+ [Ihara 2013]; NADPH [Ihara 2013]
Inhibitors (-) in Pseudomonas sp.: O2 [Ihara 2013]
KM in Pseudomonas sp.: 0.32 mM for NADP+ (mutant FDH) [Seelbach 1996]; 0.35 mM for NADP+ (at pH 7.5 and 30°C) [Ihara 2013]; 63 mM for formate (at pH 7.5 and 30°C) [Ihara 2013]
Variants in Pseudomonas sp.: mutant recombinant form of a NAD+ dependent formate dehydrogenase, EC 1.2.1.2 is NADP+ dependent [Klyushnichenko 1997, Seelbach 1996, Tishkov 1999]; activity of the NADP+-specific mutant FDH is 60% of the activity of wild-type NAD+-dependent FDH [Seelbach 1996]; large scale production of mutant FDH expression in Escherichia coli [Tishkov 1999]
Thermal stability in Pseudomonas sp.: 4 °C (mutant FDH, 1 year, no loss of activity) [Seelbach 1996]; 25 °C (mutant FDH, 7 days, no decrease of activity) [Seelbach 1996]
Cloning in Pseudomonas sp.: expressed in Anabaena sp. PCC 7120 [Ihara 2013]
Purification in Pseudomonas sp.: recombinant protein, expressed in Escherichia coli [Klyushnichenko 1997, Tishkov 1999]; large scale production in Escherichia coli [Tishkov 1999]
Application in Pseudomonas sp.: synthesis (mutant FDH) [Seelbach 1996]; synthesis (synthesis of chiral compounds, NADP+ regeneration system) [Seelbach 1996]
Names used in Pseudomonas sp.: FDH [Klyushnichenko 1997, Seelbach 1996, Tishkov 1999]; NADPH-dependent formate dehydrogenase [Ihara 2013]; NADPH-FDH [Ihara 2013]

Protein in Arabidopsis thaliana: studied in [Ihara 2013]
Substrates and products in Arabidopsis thaliana: formate + NADP+ -> CO2 + NADPH [Ihara 2013]; no activity with NAD+ [Ihara 2013]
Cofactors in Arabidopsis thaliana: NADP+ [Ihara 2013]; NADPH [Ihara 2013]
Inhibitors (-) in Arabidopsis thaliana: O2 [Ihara 2013]
KM in Arabidopsis thaliana: 0.91 mM for NADP+ (at pH 7.5 and 30°C) [Ihara 2013]; 96 mM for formate (at pH 7.5 and 30°C) [Ihara 2013]
Cloning in Arabidopsis thaliana: expressed in Anabaena sp. PCC 7120 [Ihara 2013]
Names used in Arabidopsis thaliana: NADPH-dependent formate dehydrogenase [Ihara 2013]; NADPH-FDH [Ihara 2013]

Protein in Solanum tuberosum: studied in [Ihara 2013]
Substrates and products in Solanum tuberosum: formate + NADP+ -> CO2 + NADPH [Ihara 2013]; no activity with NAD+ [Ihara 2013]
Cofactors in Solanum tuberosum: NADP+ [Ihara 2013]; NADPH [Ihara 2013]
Inhibitors (-) in Solanum tuberosum: O2 [Ihara 2013]
KM in Solanum tuberosum: 0.62 mM for NADP+ (at pH 7.5 and 30°C) [Ihara 2013]; 120 mM for formate (at pH 7.5 and 30°C) [Ihara 2013]
Cloning in Solanum tuberosum: expressed in Anabaena sp. PCC 7120 [Ihara 2013]
Names used in Solanum tuberosum: NADPH-dependent formate dehydrogenase [Ihara 2013]; NADPH-FDH [Ihara 2013]

Protein in [Candida] boidinii: studied in [Ihara 2013]
Substrates and products in [Candida] boidinii: formate + NADP+ -> CO2 + NADPH [Ihara 2013]; no activity with NAD+ [Ihara 2013]
Cofactors in [Candida] boidinii: NADP+ [Ihara 2013]; NADPH [Ihara 2013]
Inhibitors (-) in [Candida] boidinii: O2 [Ihara 2013]
KM in [Candida] boidinii: 0.18 mM for NADP+ (at pH 7.5 and 30°C) [Ihara 2013]; 150 mM for formate (at pH 7.5 and 30°C) [Ihara 2013]
Cloning in [Candida] boidinii: expressed in Anabaena sp. PCC 7120 [Ihara 2013]
Names used in [Candida] boidinii: NADPH-dependent formate dehydrogenase [Ihara 2013]; NADPH-FDH [Ihara 2013]

Protein in Thiobacillus sp.: studied in [Ihara 2013]
Substrates and products in Thiobacillus sp.: formate + NADP+ -> CO2 + NADPH [Ihara 2013]; no activity with NAD+ [Ihara 2013]
Cofactors in Thiobacillus sp.: NADP+ [Ihara 2013]; NADPH [Ihara 2013]
Inhibitors (-) in Thiobacillus sp.: O2 [Ihara 2013]
Cloning in Thiobacillus sp.: expressed in Anabaena sp. PCC 7120 [Ihara 2013]
Names used in Thiobacillus sp.: NADPH-dependent formate dehydrogenase [Ihara 2013]; NADPH-FDH [Ihara 2013]

Protein in Burkholderia stabilis 15516: B5A8W5 [Hatrongjit 2010]
Substrates and products in Burkholderia stabilis 15516: formate + NAD+ -> CO2 + NADH + H+ (the activity to NAD+ is 38% of that to NADP+) [Hatrongjit 2010]; formate + NADP+ -> CO2 + NADPH + H+ (the enzyme acts only on formate as the substrate) [Hatrongjit 2010]; methanol, formaldehyde, acetic acid, ethanol, propanol and glycerol are inert. When artificial electron acceptors are used, ferricyanide, nitro blue tetrazolium, phenazine methosulfate, riboflavin, ATP and FAD are not reduced in the presence of formate [Hatrongjit 2010]

Protein in Granulicella mallensis MP5ACTX8: AciX8_2172 (G8NVB5) [Fogal 2015]
Substrates and products in Granulicella mallensis MP5ACTX8: formate + NAD+ -> CO2 + NADH + H+ [Fogal 2015]; formate + NADP+ -> CO2 + NADPH (NADP+ is the preferred cofactor) [Fogal 2015]; no activity is detected with malic acid, sodium citrate, sodium nitrate, succinic acid, sodium bicarbonate, sodium phosphite, ethanol, methanol, formaldehyde, sodium acetate, or sodium lactate [Fogal 2015]

Protein in Thiobacillus sp. KNK65MA: studied in [Ihara 2013]
Substrates and products in Thiobacillus sp. KNK65MA: formate + NADP+ -> CO2 + NADPH [Ihara 2013]; no activity with NAD+ [Ihara 2013]

Protein in Mycolicibacterium vaccae N10: studied in [Hoelsch 2013]
Natural substrates and products in Mycolicibacterium vaccae N10: formate + NADP+ -> CO2 + NADPH [Hoelsch 2013]

References:
[Ljungdahl 1970] Ljungdahl, L.G.; Andreesen, J.R. Formate dehydrogenase, a selenium-tungsten enzyme from Clostridium thermoaceticum (1970), Methods Enzymol., 53, 360-372.
[Wetherbee 1986] Wetherbee, P.J.; Thornton, L.S.; Durfor, C.N. The reversible inactivation of the Clostridium thermoaceticum formate dehydrogenase by butanedione (1986), Biochim. Biophys. Acta, 870, 12-19.
[Yamamoto 1983] Yamamoto, I.; Saiki, T.; Liu, S.M.; Ljungdahl, L.G. Purification and properties of NADP-dependent formate dehydrogenase from Clostridium thermoaceticum, a tungsten-selenium-iron protein (1983), J. Biol. Chem., 258, 1826-1832.
[Durfor 1983] Durfor, C.N.; Wetherbee, P.J. Characterization and spectroscopic properties of reduced Mo and W formate dehydrogenase from C. thermoaceticum (1983), Biochem. Biophys. Res. Commun., 115, 61-67.
[Ljungdahl 1975] Ljungdahl, L.G.; Andreesen, J.R. Tungsten, a component of active formate dehydrogenase from Clostridium thermoacetium (1975), FEBS Lett., 54, 279-282.
[Andreesen 1973] Andreesen, J.R.; Ljungdahl, L.G. Formate dehydrogenase of Clostridium thermoaceticum: incorporation of selenium-75, and the effects of selenite, molybdate, and tungstate on the enzyme (1973), J. Bacteriol., 116, 867-873.
[Andreesen 1974] Andreesen, J.R.; Ljungdahl, L.G. Nicotinamide adenine dinucleotide phosphate-dependent formate dehydrogenase from Clostridium thermoaceticum: purification and properties (1974), J. Bacteriol., 120, 6-14.
[Schulz 1994] Schulz, M.; Bayer, M.; White, H.; Guenther, H.; Simon, H. Application of high enzyme activities present in Clostridium thermoaceticum for the efficient regeneration of NADPH, NADP+, NADH and NAD+ (1994), Biocatalysis, 10, 25-36.
[Klyushnichenko 1997] Klyushnichenko, V.; Tishkov, V.; Kula, M.R. Rapid SDS-Gel capillary electrophoresis for the analysis of recombinant NADP(+)-dependent formate dehydrogenase during expression in Escherichia coli cells and its purification (1997), J. Biotechnol., 58, 187-195.
[Seelbach 1996] Seelbach, K.; Riebel, B.; Hummel, W.; Kula, M.R.; Tishkov, V.I.; Egorov, A.M.; Wandrey, C. A novel, efficient regenerating method of NADPH using a new formate dehydrogenase (1996), Tetrahedron Lett., 37, 1377-1380.
[Tishkov 1999] Tishkov, V.I.; Galkin, A.G.; Fedorchuk, V.V.; Savitsky, P.A.; Rojkova, A.M.; Gieren, H.; Kula, M.R. Pilot scale production and isolation of recombinant NAD+- and NADP+-specific formate dehydrogenases (1999), Biotechnol. Bioeng., 64, 187-193.
[Hatrongjit 2010] Hatrongjit, R.; Packdibamrung, K. A novel NADP+-dependent formate dehydrogenase from Burkholderia stabilis 15516: Screening, purification and characterization (2010), Enzyme Microb. Technol., 46, 557-561.
[Hoelsch 2013] Hoelsch, K.; Suehrer, I.; Heusel, M.; Weuster-Botz, D. Engineering of formate dehydrogenase: synergistic effect of mutations affecting cofactor specificity and chemical stability (2013), Appl. Microbiol. Biotechnol., 97, 2473-2481.
[Fogal 2015] Fogal, S.; Beneventi, E.; Cendron, L.; Bergantino, E. Structural basis for double cofactor specificity in a new formate dehydrogenase from the acidobacterium Granulicella mallensis MP5ACTX8 (2015), Appl. Microbiol. Biotechnol., 99, 9541-9554.
[Ihara 2013] Ihara, M.; Kawano, Y.; Urano, M.; Okabe, A. Light driven CO2 fixation by using cyanobacterial photosystem I and NADPH-dependent formate dehydrogenase (2013), PLoS ONE, 8, e71581.